Organism: Staphylococcus aureus (strain NCTC 8325 / PS 47)

Sub-pathway: (S)-lactate from pyruvate
Step 1 of 1: L-lactate dehydrogenase 1, gene ldh1 (SAOUHSC_00206), UniProt Q2G218, EC 1.1.1.27
  (S)-lactate + NAD(+) = pyruvate + NADH + H(+) [RHEA:23444]
  Location: Cytoplasm
  Evidence for the pathway: by sequence model
Step 1 of 1: L-lactate dehydrogenase 2, gene ldh2 (SAOUHSC_02922), UniProt Q2G1Y5, EC 1.1.1.27
  (S)-lactate + NAD(+) = pyruvate + NADH + H(+) [RHEA:23444]
  Location: Cytoplasm
  Evidence for the pathway: by sequence model

Pathway: pyruvate fermentation to lactate (fermentation) in Staphylococcus aureus (strain NCTC 8325 / PS 47).
